Multiple factors and pathways affect insulin-like growth factor 1 (IGF1)-Akt signaling
Regulation of skeletal muscle growth by the IGF1-Akt/PKB pathway: insights from genetic models. Stefano Schiaffino, et al. Skelet Muscle. 2011;1:4-4. PMC3143906, F3

Multiple factors and pathways affect insulin-like growth factor 1 (IGF1)-Akt signaling. Various factors and pathways affecting the IGF1-Akt pathway are highlighted in red. See text for details.

Possible Homo sapiens genes, matched automatically to the figure's text: IGF1, TNF, ILK, PTEN, PDK1, PLD1
